Equation: UDP-N-acetyl-alpha-D-glucosamine = UDP-N-acetyl-alpha-D-mannosamine
Left side:
- UDP-N-acetyl-alpha-D-glucosamine [UDP-N-acetyl-α-D-glucosamine(2−)]: CHEBI:57705; formula C17H25N3O17P2, charge -2; SMILES CC(=O)N[C@H]1[C@@H](OP(=O)([O-])OP(=O)([O-])OC[C@H]2O[C@@H](n3ccc(=O)[nH]c3=O)[C@H](O)[C@@H]2O)O[C@H](CO)[C@@H](O)[C@@H]1O
Right side:
- UDP-N-acetyl-alpha-D-mannosamine [UDP-N-acetyl-α-D-mannosamine(2−)]: CHEBI:68623; formula C17H25N3O17P2, charge -2; SMILES CC(=O)N[C@@H]1[C@@H](OP(=O)([O-])OP(=O)([O-])OC[C@H]2O[C@@H](n3ccc(=O)[nH]c3=O)[C@H](O)[C@@H]2O)O[C@H](CO)[C@@H](O)[C@@H]1O
Reaction SMILES (left to right): CC(=O)N[C@H]1[C@@H](OP(=O)([O-])OP(=O)([O-])OC[C@H]2O[C@@H](N3C=CC(=O)NC3=O)[C@H](O)[C@@H]2O)O[C@H](CO)[C@@H](O)[C@@H]1O>>CC(=O)N[C@@H]1[C@@H](OP(=O)([O-])OP(=O)([O-])OC[C@H]2O[C@@H](N3C=CC(=O)NC3=O)[C@H](O)[C@@H]2O)O[C@H](CO)[C@@H](O)[C@@H]1O
Status: approved, chemically balanced.

Enzymes curated in Swiss-Prot (15 proteins, 15 organisms):
- Campylobacter jejuni: HS11.17 (A0A0U3CEN8; physiological direction left-to-right; experimental; PMID:38382015)
- Escherichia coli (strain K12): wecB (P27828; experimental; PMID:15210128)
- Methanococcus maripaludis (strain DSM 14266 / JCM 13030 / NBRC 101832 / S2 / LL): wecB (Q6LZC4; experimental; PMID:18263721)
- Neisseria meningitidis serogroup A / serotype 4A (strain DSM 15465 / Z2491): sacA (A0A0U1RGY0; experimental; PMID:26598987)
- Bacillus subtilis (strain 168): mnaA (P39131)
- Clostridium acetobutylicum (strain ATCC 824 / DSM 792 / JCM 1419 / IAM 19013 / LMG 5710 / NBRC 13948 / NRRL B-527 / VKM B-1787 / 2291 / W): CA_C2874 (P45360)
- Escherichia coli O157:H7: wecB (Q8XAR8; by sequence model)
- Methanocaldococcus jannaschii (strain ATCC 43067 / DSM 2661 / JAL-1 / JCM 10045 / NBRC 100440) (Methanococcus jannaschii): wecB (Q58899)
- Ralstonia nicotianae (strain ATCC BAA-1114 / GMI1000) (Ralstonia solanacearum): epsC (P58600)
- Ralstonia solanacearum (Pseudomonas solanacearum): epsC (P52641)
- Salmonella borreze: rfbC (P52642)
- Salmonella typhi: wecB (Q8Z388; by sequence model)
- Salmonella typhimurium (strain LT2 / SGSC1412 / ATCC 700720): wecB (Q9L6R5; by sequence model)
- Thermotoga maritima (strain ATCC 43589 / DSM 3109 / JCM 10099 / NBRC 100826 / MSB8): TM_1034 (Q9X0C4)
- Yersinia pestis: wecB (Q8ZAE3; by sequence model)

Literature: PMID:38382015, PMID:12107153, PMID:15210128, PMID:2166030, PMID:11106477, PMID:418068

Enzyme classification: EC 5.1.3.14, UDP-N-acetylglucosamine 2-epimerase (non-hydrolyzing)
Gene Ontology function: GO:0008761 UDP-N-acetylglucosamine 2-epimerase activity
Cross-references: KEGG R00420; EcoCyc UDPGLCNACEPIM-RXN; MetaCyc UDPGLCNACEPIM-RXN
Rhea entry RHEA:17213.
